Compound: Festuclavine
KEGG compound C20408
Also called: 6,8-beta-Dimethylergoline

## Properties
  Formula: C16H20N2
  Exact mass: 240.1626
  Mol weight: 240.34

## Reactions
  Festuclavine + NAD+ <=> 6,8-Dimethyl-6,7-didehydroergoline + NADH + H+ (R10163, EC 1.5.1.44)
  Festuclavine <=> Fumigaclavine B (R12093)

## Pathways
  Indole alkaloid biosynthesis (map00901)
  Metabolic pathways (map01100)
  Biosynthesis of secondary metabolites (map01110)

## Modules
  Fumigaclavine biosynthesis, chanoclavine-I aldehyde => fumigaclavine C (M00964)

## Cross-references
  CAS: 569-26-6
  PubChem: 163312145
